Pathway figure: Improvement of putrescine production through the arginine decarboxylase pathway in Escherichia coli K-12
Paper: Improvement of putrescine production through the arginine decarboxylase pathway in Escherichia coli K-12. Kullathida Thongbhubate, et al. AMB Express. 2021;11:168. PMC8674398, F1
Candidate Homo sapiens genes, from OCR of the figure and alias matching: ARG1, TINAGL1, SPEG, NAGS, ALPP, LNPEP, PLAA

Caption: The metabolic map of putrescine in E. coli K-12. The Xs indicate the knocked out genes. Thick arrows indicate the overexpression of genes. Dash arrows indicate the increased expression of genes. Blunt end arrows indicate inhibition of the expression of genes. GdhA glutamate dehydrogenase, HdfR DNA-binding transcriptional dual regulator HdfR, GltBD glutamate synthase, GlnA glutamine synthetase, GlnE glutamine synthetase adenylyltransferase, CarAB carbamoyl phosphate synthetase, ArgA N-acetylglutamate synthase, ArgB acetylglutamate kinase, ArgC N-acetylglutamylphosphate reductase, ArgD N-acetylornithine aminotransferase, ArgE acetylornithine deacetylase, ArgF ornithine carbamoyltransferase, ArgI ornithine carbamoyltransferase, ArgG argininosuccinate synthetase, ArgH argininosuccinate lyase, ArgR DNA-binding transcriptional dual regulator ArgR, SpeA biosynthetic arginine decarboxylase, SpeB agmatinase, SpeC constitutive ornithine decarboxylase, SpeD S-adenosylmethionine decarboxylase, SpeE spermidine synthase, SpeF inducible ornithine decarboxylase, SpeG spermidine N-acetyltransferase, PatA putrescine aminotransferase, PatD γ-aminobutyraldehyde dehydrogenase, GabT 4-aminobutyrate aminotransferase, GabD succinate-semialdehyde dehydrogenase GabD, Sad succinate-semialdehyde dehydrogenase Sad, PuuA glutamate-putrescine ligase, PuuB γ-glutamylputrescine oxidase, PuuC γ-glutamyl-γ-aminobutyraldehyde dehydrogenase, PuuD γ-glutamyl-γ-aminobutyrate hydrolase, PuuP putrescine importer, YdcSTUV putrescine importer, PotFGHI putrescine importer, PlaP putrescine importer, PotE putrescine-ornithine antiporter/putrescine importer, SapBCDF putrescine exporter, TCA cycle tricarboxylic acid cycle
